Ortholog: CRISPR-associated protein Csx1
KEGG ortholog K19143
Symbol: csx1

Functional classification
  KEGG Orthology (KO) > Brite Hierarchies > Protein families: signaling and cellular processes > Prokaryotic defense system
  Prokaryotic defense system > CRISPR-Cas system > Type III CRISPR-Cas system > Subtype III-U factors

Cross-references
  COG: COG1517

References
  Kim YK et al. Crystal structure and nucleic acid-binding activity of the CRISPR-associated protein Csx1 of Pyrococcus furiosus. Proteins 81:261-70 (2013) doi:10.1002/prot.24183
